MNXR159008: reaction in the MetaNetX namespace

Reaction: L-alanine + an oxidized ferredoxin [iron-sulfur] cluster = Fe(2+) + L-cysteine
Not balanced or not checked.
Compounds:
- L-alanine (MNXM1105732; chebi:57972), C3H7NO2, charge 0, SMILES C[C@H]([NH3+])C(=O)[O-]
- an oxidized ferredoxin [iron-sulfur] cluster (MNXM178; metacycM:Oxidized-ferredoxins), Fe2S2*8, charge 2, SMILES [*][*][Fe+3]1([*][*])[S-2][Fe+3]([*][*])([*][*])[S-2]1
- Fe(2+) (MNXM1370983; chebi:29033), Fe, charge 2, SMILES [Fe+2]
- L-cysteine (MNXM738068; chebi:35235), C3H7NO2S, charge 0, SMILES [NH3+][C@@H](CS)C(=O)[O-]

The same reaction in each source database:
- BiGG ISCS: L-Alanine + Oxidized ferredoxin = L-Cysteine + Fe2+ mitochondria
